Relations of Homo sapiens ATP6V0B in Recon X, through Pathway Commons
The pairs below are inferred automatically from reactions and complexes. Any citations are for those, not for the pair itself.

ATP6V0B catalyses a step that follows the step catalysed by ABTB2 [PMID 1657986, 10224039, 12054464, 12628346]; AQP8 [PMID 10224039, 12628346, 15749715]; CA1 [PMID 120192, 234739, 1554744, 2169869, 3080418, 4994926 and 21 more]; CA12 [PMID 7574487, 10224039, 11101628, 11172051, 11676494, 12628346 and 1 more]; CA13 [PMID 120192, 234739, 1554744, 2169869, 3080418, 4994926 and 21 more]; CA2 [PMID 120192, 234739, 1554744, 2169869, 3080418, 4994926 and 21 more]; CA3 [PMID 120192, 234739, 1554744, 2169869, 3080418, 4994926 and 21 more]; CA4 [PMID 7574487, 10224039, 11101628, 11172051, 11676494, 12628346 and 1 more]; CA7 [PMID 120192, 234739, 1554744, 2169869, 3080418, 4994926 and 21 more]; CA9 [PMID 7574487, 10224039, 11101628, 11172051, 11676494, 12628346 and 1 more]; CAT [PMID 1657986, 10224039, 12054464, 12628346]; ITPA [PMID 10224039, 10727395, 12628346]; NME1 [PMID 9572882, 9916796, 9924799, 10224039, 10888887, 12628346 and 3 more]; NME1-NME2 [PMID 10224039, 12628346]; NME2 [PMID 9572882, 9916796, 9924799, 10224039, 10888887, 12628346 and 3 more]; NME3 [PMID 9572882, 9916796, 10224039, 10888887, 12628346, 18157129 and 2 more]; NME4 [PMID 9098850, 9572882, 9916796, 10224039, 10888887, 12628346 and 3 more]; NME5 [PMID 9572882, 9916796, 10224039, 10888887, 12628346, 18157129 and 2 more]; NME6 [PMID 9572882, 9916796, 10224039, 10888887, 12628346, 18157129 and 2 more]; NME7 [PMID 9572882, 9916796, 10224039, 10888887, 12628346, 18157129 and 2 more]; NUDT2 [PMID 7767787, 9479504, 10224039, 12628346]; PKLR [PMID 1896471, 2040271, 3126495, 10224039, 11960989, 12628346 and 5 more]; PKM [PMID 1896471, 2040271, 3126495, 10224039, 11960989, 12628346 and 5 more]; SGPL1 [PMID 1459, 8132483, 10224039, 12628346, 14598172, 18406340]; SLC25A19 [PMID 10224039, 11226231, 12628346].
ATP6V0B catalyses a step that follows the step catalysed by SLC25A4 [PMID 2648994, 5840415, 5857365, 9587671, 10224039, 11809823 and 4 more]; SLC5A1 [PMID 2490366, 8063771, 10224039, 11024018, 11034615, 12628346 and 1 more]; TMEM54 [PMID 10224039, 12628346].
ATP6V0B catalyses a step that precedes the step catalysed by AK1 [PMID 40615, 10224039, 11912132, 12628346, 17662945]; AK5 [PMID 9434148, 10224039, 12628346]; AK7 [PMID 10224039, 12628346]; GUK1 [PMID 177353, 211390, 6248551, 8663313, 10224039, 12628346 and 1 more]; MTAP [PMID 2543672, 3091600, 6785752, 10224039, 12628346, 16000004 and 2 more]; NME1 [PMID 9572882, 9916796, 9924799, 10224039, 10888887, 12628346 and 3 more]; NME1-NME2 [PMID 10224039, 12628346]; NME2 [PMID 9572882, 9916796, 9924799, 10224039, 10888887, 12628346 and 3 more]; NME3 [PMID 9572882, 9916796, 10224039, 10888887, 12628346, 18157129 and 2 more]; NME4 [PMID 9098850, 9572882, 9916796, 10224039, 10888887, 12628346 and 3 more]; NME5 [PMID 9572882, 9916796, 10224039, 10888887, 12628346, 18157129 and 2 more]; NME6 [PMID 9572882, 9916796, 10224039, 10888887, 12628346, 18157129 and 2 more]; NME7 [PMID 9572882, 9916796, 10224039, 10888887, 12628346, 18157129 and 2 more]; PKLR [PMID 1896471, 2040271, 3126495, 10224039, 11960989, 12628346 and 5 more]; PKM [PMID 1896471, 2040271, 3126495, 10224039, 11960989, 12628346 and 5 more]; PYGB [PMID 2667896, 3346228, 10224039, 10949035, 12628346, 17662945]; PYGL [PMID 2667896, 3346228, 10224039, 10949035, 12628346, 17662945]; PYGM [PMID 2667896, 3346228, 10224039, 10949035, 12628346, 17662945]; RRM1 [PMID 10224039, 12628346, 14729598]; RRM2 [PMID 10224039, 12628346, 14729598]; SGPL1 [PMID 1459, 8132483, 10224039, 12628346, 14598172, 18406340]; SLC25A4 [PMID 2648994, 5840415, 5857365, 9587671, 10224039, 11809823 and 4 more]; TMEM54 [PMID 10224039, 12628346].
ATP6V0B controls consumption of ATP(4-) [PMID 10224039, 12628346, 17662945]; water [PMID 10224039, 12628346, 17662945].
ATP6V0B controls production of ADP [PMID 10224039, 12628346]; hydrogenphosphate [PMID 10224039, 12628346, 17662945]; proton [PMID 10224039, 12628346].
ATP6V0B is in a complex with ATP6V0A1 [PMID 14681455, 32001091, 33065002]; ATP6V0A2 [PMID 14681455, 32001091, 33065002]; ATP6V0A4 [PMID 14681455, 32001091, 33065002]; ATP6V0C [PMID 14681455, 32001091, 33065002]; ATP6V0D1; ATP6V0D2; ATP6V0E1; ATP6V1A [PMID 14681455, 32001091, 33065002]; ATP6V1B2; ATP6V1C2; ATP6V1D [PMID 14681455, 32001091, 33065002]; ATP6V1E1; ATP6V1F [PMID 14681455, 32001091, 33065002]; ATP6V1G1; ATP6V1H [PMID 14681455, 32001091, 33065002]; TCIRG1 [PMID 14681455, 32001091, 33065002].